Complex: Monopolin complex
Organism: Saccharomyces cerevisiae S288C
Complex Portal accession: CPX-1681

Essential for clamping microtubule binding sites, ensuring orientation of sister kinetochores to the same pole (monopolar kinetochore attachment) during meiosis I.

Gene Ontology: monopolin complex (GO:0033551); meiotic chromosome segregation (GO:0045132); protein serine/threonine kinase activity (GO:0004674); ATP binding (GO:0005524)

Components:
1. CSM1 (Monopolin complex subunit CSM1, UniProt P25651)
2. HRR25 (Casein kinase I homolog HRR25, UniProt P29295)
3. MAM1 (Monopolin complex subunit MAM1, UniProt P40065)
4. LRS4 (Monopolin complex subunit LRS4, UniProt Q04087)

EC: 2.7.11.1
Rhea reactions: RHEA:17989
PDB structures: 3n7n
Evidence: biological system reconstruction evidence based on inference from background scientific knowledge used in manual assertion (ECO:0005547)
References: PMID 19308704